Type: synthetic organic

Targets:
1. monoacylglycerol lipase [MGLL] (inhibitor, inhibition, selective; pIC50 8.1; human; PMID 19029917)
2. monoacylglycerol lipase [MGLL] (inhibitor, irreversible inhibition; pIC50 8.4; human; PMID 22542104)

Ligand: JZL184